Organism: Homo sapiens
Category: Metabolite Pathway / Drug Action

Compounds and other labels in the diagram
Yttrium

Pathway: Yttrium Y-90 Drug Metabolism Action Pathway (SMP0144912, PW146580)